nucleoside:purine(pyrimidine) D-ribosyltransferase
KEGG reaction R03852

Equation
D-Ribosyl-base + Base <=> D-Ribosyl-base + Base

Compounds
* Base (C00701)
* D-Ribosyl-base (C02142)

Enzymes
* nucleoside ribosyltransferase (EC 2.4.2.5)
